AM6538
Homo sapiens, Comparative Toxicogenomics Database, MeSH C000631385

Interactions in context:
- AM6538 binds to and results in decreased activity of CNR1 protein (PMID 27768894)
